TXNL4A (Homo sapiens): relations recorded in Comparative Toxicogenomics Database
Gene-to-gene relations here were derived automatically, often by joining two papers through a shared chemical. They need not mean that one gene acts on the other.

TXNL4A has its expression controlled by NAT10 [PMID 35877022].
TXNL4A has its state changed by AQP7 [PMID 11972053, 32406909]; AQP9 [PMID 11972053, 19341753, 32406909]; AS3MT [PMID 28537708, 32406909]; CTSL [PMID 23968587, 32406909]; GSTO1 [PMID 16930657, 32406909]; PNP [PMID 12928150, 19248796, 32406909]; SLCO1B1 [PMID 16479312, 32406909].
TXNL4A is affected by Lactic Acid [PMID 30851411]; arsenite(3-) [PMID 32406909]; benzo[a]pyrene [PMID 27901495]; copper(II) sulfate [PMID 19549813]; cyclosporin A [PMID 25562108]; ivermectin [PMID 32959892]; lead(0) [PMID 19921347]; ozone [PMID 35430440]; sodium arsenite [PMID 29361514, 34032870]; valproic acid [PMID 17292431, 23179753, 25979313].
TXNL4A is in a complex with G3BP1.